RHEA:88011: oxyresveratrol + ATP + H2O = oxyresveratrol 3-phosphate + AMP + phosphate + 2 H(+)

Left side:
- oxyresveratrol: CHEBI:7870; formula C14H12O4, charge 0
- ATP [ATP(4−)]: CHEBI:30616; formula C10H12N5O13P3, charge -4; SMILES Nc1ncnc2c1ncn2[C@@H]1O[C@H](COP(=O)([O-])OP(=O)([O-])OP(=O)([O-])[O-])[C@@H](O)[C@H]1O
- H2O [water]: CHEBI:15377; formula H2O, charge 0; SMILES O
Right side:
- oxyresveratrol 3-phosphate [oxyresveratrol 3-phosphate(2-)]: CHEBI:747533; formula C14H11O7P, charge -2
- AMP [adenosine 5'-monophosphate(2−)]: CHEBI:456215; formula C10H12N5O7P, charge -2; SMILES Nc1ncnc2c1ncn2[C@@H]1O[C@H](COP(=O)([O-])[O-])[C@@H](O)[C@H]1O
- phosphate [hydrogenphosphate]: CHEBI:43474; formula HO4P, charge -2; SMILES O=P([O-])([O-])O
- 2 x H(+) [hydron]: CHEBI:15378; formula H, charge 1; SMILES [H+]
Status: approved, chemically balanced.
Comment: Published in: Hsu, C., Tsai, H.Y., Chen, S.D., Chang, C.F. and Su, N.W. Molecular insights into a promiscuous dikinase catalyzing monophosphorylation of structurally diverse natural polyphenols. ACS Catalysis 15 (2025) 13179–13191. DOI:10.1021/acscatal.5c03147
